Causal activity model. Organism: Saccharomyces cerevisiae S288C.

1. acetyl-CoA carboxylase activity, enabled by ACC1 [GO_REF:0000123]
   hydrogencarbonate + ATP(4-) + acetyl-CoA(4-) => hydron + hydrogenphosphate + ADP(3-) + malonyl-CoA(5-) [GO_REF:0000123]
   occurs in: cytosol [GO_REF:0000123]
   part of: fatty acid elongation, saturated fatty acid [GO_REF:0000123]
   provides input for step 14 (FAS1 [acyl-carrier-protein] S-malonyltransferase activity) [GO_REF:0000123]; step 26 (MCT1 [acyl-carrier-protein] S-malonyltransferase activity) [GO_REF:0000123]

2. acetyl-CoA carboxylase activity, enabled by HFA1 [GO_REF:0000123]
   ATP(4-) + acetyl-CoA(4-) + hydrogencarbonate => malonyl-CoA(5-) + hydrogenphosphate + hydron + ADP(3-) [GO_REF:0000123]
   occurs in: cytosol [GO_REF:0000123]
   part of: fatty acid elongation, saturated fatty acid [GO_REF:0000123]
   provides input for step 14 (FAS1 [acyl-carrier-protein] S-malonyltransferase activity) [GO_REF:0000123]; step 26 (MCT1 [acyl-carrier-protein] S-malonyltransferase activity) [GO_REF:0000123]

3. 3-oxoacyl-[acyl-carrier-protein] synthase activity, enabled by CEM1 [GO_REF:0000123]
   hydron + palmitoyl-[acyl-carrier protein] => 3-Oxostearoyl-[acp] + carbon dioxide [GO_REF:0000123]
   occurs in: cytosol [GO_REF:0000123]
   part of: fatty acid elongation, saturated fatty acid [GO_REF:0000123]
   provides input for step 21 (OAR1 3-oxoacyl-[acyl-carrier-protein] reductase (NADPH) activity); step 23 (FAS2 3-oxoacyl-[acyl-carrier-protein] reductase (NADPH) activity)

4. 3-oxoacyl-[acyl-carrier-protein] synthase activity, enabled by FAS2 [GO_REF:0000123]
   palmitoyl-[acyl-carrier protein] + hydron => 3-Oxostearoyl-[acp] + carbon dioxide [GO_REF:0000123]
   occurs in: cytosol [GO_REF:0000123]
   part of: fatty acid elongation, saturated fatty acid [GO_REF:0000123]
   provides input for step 21 (OAR1 3-oxoacyl-[acyl-carrier-protein] reductase (NADPH) activity); step 23 (FAS2 3-oxoacyl-[acyl-carrier-protein] reductase (NADPH) activity)

5. activity of FAS1 [GO_REF:0000123]
   hydron + NADPH(4-) + trans-but-2-enoyl-[acp] => Butyryl-[acp] + NADP(3-) + acyl-[acyl-carrier protein] [GO_REF:0000123]
   occurs in: cytosol [GO_REF:0000123]
   part of: fatty acid elongation, saturated fatty acid [GO_REF:0000123]
   is causally upstream of step 6 (CEM1 3-oxoacyl-[acyl-carrier-protein] synthase activity) [GO_REF:0000123]; step 9 (FAS2 3-oxoacyl-[acyl-carrier-protein] synthase activity) [GO_REF:0000123]

6. 3-oxoacyl-[acyl-carrier-protein] synthase activity, enabled by CEM1 [GO_REF:0000123]
   2,3,4-saturated fatty acyl CoA + hydron => 3-oxoacyl-[acyl-carrier-protein] + carbon dioxide [GO_REF:0000123]
   occurs in: cytosol [GO_REF:0000123]
   part of: fatty acid elongation, saturated fatty acid [GO_REF:0000123]
   provides input for step 7 (FAS2 3-oxoacyl-[acyl-carrier-protein] reductase (NADPH) activity) [GO_REF:0000123]; step 10 (OAR1 3-oxoacyl-[acyl-carrier-protein] reductase (NADPH) activity) [GO_REF:0000123]

7. 3-oxoacyl-[acyl-carrier-protein] reductase (NADPH) activity, enabled by FAS2 [GO_REF:0000123]
   3-oxoacyl-[acyl-carrier-protein] + hydron + NADPH(4-) => NADP(3-) + (3R)-3-hydroxyacyl-[acyl-carrier-protein] [GO_REF:0000123]
   occurs in: cytosol [GO_REF:0000123]
   part of: fatty acid elongation, saturated fatty acid [GO_REF:0000123]
   provides input for step 20 (FAS1 (3R)-hydroxyacyl-[acyl-carrier-protein] dehydratase activity) [GO_REF:0000123]

8. enoyl-[acyl-carrier-protein] reductase (NADH) activity, enabled by FAS1 [GO_REF:0000123]
   hydron + NADPH(4-) + O-[S-(2E)-2-enoylpantetheine-4'-phosphoryl]-L-serine(1-) residue => 2,3,4-saturated fatty acyl CoA + NADP(3-) [GO_REF:0000123]
   occurs in: cytosol [GO_REF:0000123]
   part of: fatty acid elongation, saturated fatty acid [GO_REF:0000123]
   is causally upstream of step 11 (FAS1 palmitoyltransferase activity) [GO_REF:0000123]

9. 3-oxoacyl-[acyl-carrier-protein] synthase activity, enabled by FAS2 [GO_REF:0000123]
   2,3,4-saturated fatty acyl CoA + hydron => 3-oxoacyl-[acyl-carrier-protein] + carbon dioxide [GO_REF:0000123]
   occurs in: cytosol [GO_REF:0000123]
   part of: fatty acid elongation, saturated fatty acid [GO_REF:0000123]
   provides input for step 7 (FAS2 3-oxoacyl-[acyl-carrier-protein] reductase (NADPH) activity) [GO_REF:0000123]; step 10 (OAR1 3-oxoacyl-[acyl-carrier-protein] reductase (NADPH) activity) [GO_REF:0000123]

10. 3-oxoacyl-[acyl-carrier-protein] reductase (NADPH) activity, enabled by OAR1 [GO_REF:0000123]
   3-oxoacyl-[acyl-carrier-protein] + hydron + NADPH(4-) => (3R)-3-hydroxyacyl-[acyl-carrier-protein] + NADP(3-) [GO_REF:0000123]
   occurs in: cytosol [GO_REF:0000123]
   part of: fatty acid elongation, saturated fatty acid [GO_REF:0000123]
   provides input for step 20 (FAS1 (3R)-hydroxyacyl-[acyl-carrier-protein] dehydratase activity) [GO_REF:0000123]

11. palmitoyltransferase activity, enabled by FAS1 [GO_REF:0000123]
   coenzyme A(4-) + palmitoyl-[acyl-carrier protein] => palmitoyl-CoA(4-) + acyl-carrier protein [GO_REF:0000123]
   occurs in: cytosol [GO_REF:0000123]
   part of: fatty acid elongation, saturated fatty acid [GO_REF:0000123]
   provides input for step 12 (palmitoyl hydrolase activity) [GO_REF:0000123]

12. palmitoyl hydrolase activity
   water + palmitoyl-CoA(4-) => hydron + coenzyme A(4-) + hexadecanoate [GO_REF:0000123]
   occurs in: cytosol [GO_REF:0000123]
   part of: fatty acid elongation, saturated fatty acid [GO_REF:0000123]

13. CoA-transferase activity, enabled by FAS1 [GO_REF:0000123]
   acetyl-CoA(4-) + acyl-carrier protein => acetyl-[acyl-carrier protein] + coenzyme A(4-) [GO_REF:0000123]
   occurs in: cytosol [GO_REF:0000123]
   part of: fatty acid elongation, saturated fatty acid [GO_REF:0000123]
   provides input for step 15 (CEM1 3-oxoacyl-[acyl-carrier-protein] synthase activity) [GO_REF:0000123]; step 16 (FAS2 3-oxoacyl-[acyl-carrier-protein] synthase activity) [GO_REF:0000123]

14. [acyl-carrier-protein] S-malonyltransferase activity, enabled by FAS1 [GO_REF:0000123]
   malonyl-CoA(5-) + acyl-carrier protein => O-(S-malonylpantetheine-4'-phosphoryl)serine(2-) residue + coenzyme A(4-) [GO_REF:0000123]
   occurs in: cytosol [GO_REF:0000123]
   part of: fatty acid elongation, saturated fatty acid [GO_REF:0000123]
   provides input for step 15 (CEM1 3-oxoacyl-[acyl-carrier-protein] synthase activity) [GO_REF:0000123]; step 16 (FAS2 3-oxoacyl-[acyl-carrier-protein] synthase activity) [GO_REF:0000123]

15. 3-oxoacyl-[acyl-carrier-protein] synthase activity, enabled by CEM1 [GO_REF:0000123]
   acetyl-[acyl-carrier protein] + O-(S-malonylpantetheine-4'-phosphoryl)serine(2-) residue + hydron => acyl-carrier protein + carbon dioxide + acyl-[acyl-carrier protein] [GO_REF:0000123]
   occurs in: cytosol [GO_REF:0000123]
   part of: fatty acid elongation, saturated fatty acid [GO_REF:0000123]
   provides input for step 18 (FAS2 3-oxoacyl-[acyl-carrier-protein] reductase (NADPH) activity) [GO_REF:0000123]; step 17 (OAR1 3-oxoacyl-[acyl-carrier-protein] reductase (NADPH) activity) [GO_REF:0000123]

16. 3-oxoacyl-[acyl-carrier-protein] synthase activity, enabled by FAS2 [GO_REF:0000123]
   acetyl-[acyl-carrier protein] + O-(S-malonylpantetheine-4'-phosphoryl)serine(2-) residue + hydron => acyl-[acyl-carrier protein] + carbon dioxide + acyl-carrier protein [GO_REF:0000123]
   occurs in: cytosol [GO_REF:0000123]
   part of: fatty acid elongation, saturated fatty acid [GO_REF:0000123]
   provides input for step 18 (FAS2 3-oxoacyl-[acyl-carrier-protein] reductase (NADPH) activity) [GO_REF:0000123]; step 17 (OAR1 3-oxoacyl-[acyl-carrier-protein] reductase (NADPH) activity) [GO_REF:0000123]

17. 3-oxoacyl-[acyl-carrier-protein] reductase (NADPH) activity, enabled by OAR1 [GO_REF:0000123]
   acyl-[acyl-carrier protein] + NADPH(4-) + hydron => (3R)-3-hydroxyacyl-[acyl-carrier-protein] + NADP(3-) [GO_REF:0000123]
   occurs in: cytosol [GO_REF:0000123]
   part of: fatty acid elongation, saturated fatty acid [GO_REF:0000123]
   provides input for step 19 (FAS1 (3R)-hydroxyacyl-[acyl-carrier-protein] dehydratase activity) [GO_REF:0000123]

18. 3-oxoacyl-[acyl-carrier-protein] reductase (NADPH) activity, enabled by FAS2 [GO_REF:0000123]
   hydron + NADPH(4-) + acyl-[acyl-carrier protein] => (3R)-3-hydroxyacyl-[acyl-carrier-protein] + NADP(3-) [GO_REF:0000123]
   occurs in: cytosol [GO_REF:0000123]
   part of: fatty acid elongation, saturated fatty acid [GO_REF:0000123]
   provides input for step 19 (FAS1 (3R)-hydroxyacyl-[acyl-carrier-protein] dehydratase activity) [GO_REF:0000123]

19. (3R)-hydroxyacyl-[acyl-carrier-protein] dehydratase activity, enabled by FAS1 [GO_REF:0000123]
   (3R)-3-hydroxyacyl-[acyl-carrier-protein] => water + trans-but-2-enoyl-[acp] [GO_REF:0000123]
   occurs in: cytosol [GO_REF:0000123]
   part of: fatty acid elongation, saturated fatty acid [GO_REF:0000123]
   provides input for step 5 (FAS1 activity) [GO_REF:0000123]

20. (3R)-hydroxyacyl-[acyl-carrier-protein] dehydratase activity, enabled by FAS1 [GO_REF:0000123]
   (3R)-3-hydroxyacyl-[acyl-carrier-protein] => water + O-[S-(2E)-2-enoylpantetheine-4'-phosphoryl]-L-serine(1-) residue [GO_REF:0000123]
   occurs in: cytosol [GO_REF:0000123]
   part of: fatty acid elongation, saturated fatty acid [GO_REF:0000123]
   provides input for step 8 (FAS1 enoyl-[acyl-carrier-protein] reductase (NADH) activity) [GO_REF:0000123]

21. 3-oxoacyl-[acyl-carrier-protein] reductase (NADPH) activity, enabled by OAR1 [GO_REF:0000123]
   3-Oxostearoyl-[acp] + hydron + NADPH(4-) => NADP(3-) + 3-Hydroxyoctadecanoyl-[acp] [GO_REF:0000123]
   occurs in: cytosol [GO_REF:0000123]
   part of: fatty acid elongation, saturated fatty acid [GO_REF:0000123]
   provides input for step 24 (FAS1 (3R)-hydroxyacyl-[acyl-carrier-protein] dehydratase activity) [GO_REF:0000123]

22. enoyl-[acyl-carrier-protein] reductase [NAD(P)H] activity, enabled by FAS1 [GO_REF:0000123]
   hydron + NADPH(4-) + (2E)-Octadecenoyl-[acp] => NADP(3-) + 3-Oxostearoyl-[acp] [GO_REF:0000123]
   occurs in: cytosol [GO_REF:0000123]
   part of: fatty acid elongation, saturated fatty acid [GO_REF:0000123]
   provides input for step 25 (FAS1 fatty-acyl-CoA synthase activity) [GO_REF:0000123]

23. 3-oxoacyl-[acyl-carrier-protein] reductase (NADPH) activity, enabled by FAS2 [GO_REF:0000123]
   3-Oxostearoyl-[acp] + hydron + NADPH(4-) => 3-Hydroxyoctadecanoyl-[acp] + NADP(3-) [GO_REF:0000123]
   occurs in: cytosol [GO_REF:0000123]
   part of: fatty acid elongation, saturated fatty acid
   provides input for step 24 (FAS1 (3R)-hydroxyacyl-[acyl-carrier-protein] dehydratase activity)

24. (3R)-hydroxyacyl-[acyl-carrier-protein] dehydratase activity, enabled by FAS1 [GO_REF:0000123]
   3-Hydroxyoctadecanoyl-[acp] => water + (2E)-Octadecenoyl-[acp] [GO_REF:0000123]
   occurs in: cytosol [GO_REF:0000123]
   part of: fatty acid elongation, saturated fatty acid [GO_REF:0000123]
   provides input for step 22 (FAS1 enoyl-[acyl-carrier-protein] reductase [NAD(P)H] activity) [GO_REF:0000123]

25. fatty-acyl-CoA synthase activity, enabled by FAS1 [GO_REF:0000123]
   coenzyme A(4-) + 3-Oxostearoyl-[acp] => stearoyl-CoA(4-) + acyl-carrier protein [GO_REF:0000123]
   occurs in: cytosol [GO_REF:0000123]
   part of: fatty acid elongation, saturated fatty acid [GO_REF:0000123]
   provides input for step 27 (TES1 fatty acyl-CoA hydrolase activity) [GO_REF:0000123]

26. [acyl-carrier-protein] S-malonyltransferase activity, enabled by MCT1 [GO_REF:0000123]
   malonyl-CoA(5-) + acyl-carrier protein => O-(S-malonylpantetheine-4'-phosphoryl)serine(2-) residue + coenzyme A(4-) [GO_REF:0000123]
   occurs in: cytosol [GO_REF:0000123]
   part of: fatty acid elongation, saturated fatty acid [GO_REF:0000123]
   provides input for step 15 (CEM1 3-oxoacyl-[acyl-carrier-protein] synthase activity) [GO_REF:0000123]; step 16 (FAS2 3-oxoacyl-[acyl-carrier-protein] synthase activity)

27. fatty acyl-CoA hydrolase activity, enabled by TES1 [GO_REF:0000123]
   water + stearoyl-CoA(4-) => hydron + octadecanoate + coenzyme A(4-) [GO_REF:0000123]
   occurs in: cytosol [GO_REF:0000123]
   part of: fatty acid elongation, saturated fatty acid [GO_REF:0000123]

Gene products: ACC1, CEM1, FAS1, FAS2, HFA1, MCT1, OAR1, TES1

Model: superpathway of fatty acid biosynthesis, saturated